A KEGG ortholog group

Functional classification:
* KEGG Orthology (KO) > Brite Hierarchies > Protein families: genetic information processing > Transcription factors
* Transcription factors > Prokaryotic type > Helix-turn-helix > IclR family

This ortholog is IclR family transcriptional regulator, KDG regulon repressor.
KEGG ortholog K19333
Symbol: kdgR

Genes in model organisms:
* Escherichia coli K-12 MG1655: xynR, kdgR, yjhI

Cross-references:
* COG: COG1414

References:
* Pouyssegur J and Stoeber F. Genetic control of the 2-keto-3-deoxy-d-gluconate metabolism in Escherichia coli K-12: kdg regulon. J Bacteriol 117:641-51 (1974) PMID:4359651
* Rodionov DA et al. Transcriptional regulation of transport and utilization systems for hexuronides, hexuronates and hexonates in gamma purple bacteria. Mol Microbiol 38:673-83 (2000) PMID:11115104
